MNXR169973: reaction in the MetaNetX namespace

Reaction: UDP + H(+) + 4-hydroxy-17beta-estradiol 3-O-(beta-D-glucuronate) = UDP-alpha-D-glucuronate + 4-hydroxy-17beta-estradiol
Mass and charge balanced.
Compounds:
- UDP (MNXM1102128; chebi:58223), C9H11N2O12P2, charge -3, SMILES O=C1C=CN([C@@H]2O[C@H](COP(=O)([O-])OP(=O)([O-])[O-])[C@@H](O)[C@H]2O)C(=O)N1
- H(+) (MNXM1; mnx:PROTON), H, charge 1, SMILES [H+]
- 4-hydroxy-17beta-estradiol 3-O-(beta-D-glucuronate) (MNXM745107; chebi:136936), C24H31O9, charge -1, SMILES C[C@]12CC[C@@H]3C4=CC=C(O[C@@H]5O[C@H](C(=O)[O-])[C@@H](O)[C@H](O)[C@H]5O)C(O)=C4CC[C@H]3[C@@H]1CC[C@@H]2O
- UDP-alpha-D-glucuronate (MNXM1104890; chebi:58052), C15H19N2O18P2, charge -3, SMILES O=C1C=CN([C@@H]2O[C@H](COP(=O)([O-])OP(=O)([O-])O[C@H]3O[C@H](C(=O)[O-])[C@@H](O)[C@H](O)[C@H]3O)[C@@H](O)[C@H]2O)C(=O)N1
- 4-hydroxy-17beta-estradiol (MNXM1371192; chebi:62845), C18H24O3, charge 0, SMILES C[C@]12CC[C@@H]3C4=CC=C(O)C(O)=C4CC[C@H]3[C@@H]1CC[C@@H]2O

The same reaction in each source database:
- Rhea 53036: 4-hydroxy-17beta-estradiol + UDP-alpha-D-glucuronate = 4-hydroxy-17beta-estradiol 3-O-(beta-D-glucuronate) + UDP + H(+)
